Receptor: CD248
Organism: Homo sapiens
Protein name: Endosialin

Ligands in cell-cell communication lists:
MMRN2 (Multimerin-2): listed by ConnectomeDB2025, ICELLNET v2, LIANA consensus, NicheNet v2, connectomeDB2020; secreted ligand; inferred from the human pair; PMID 28671670
FN1 (Fibronectin): listed by ConnectomeDB2025; inferred from the human pair; PMID 17986615